Caption: ‘Des’ denotes desaturase and ‘elo’ denotes elongase. OA, oleic acid; LA, linoleic acid; GLA, γ-linolenic acid; DGLA, dihomo-γ-linolenic acid; ARA, arachidonic acid; DTA, docosatetraenoic acid; DPA6, ω6 docosapentaenoic acid; ALA, α-linolenic acid; SDA, stearidonic acid; ETA, eicosatetraenoic acid; EPA, eicosapentaenoic acid; DPA, ω3 docosapentaenoic acid.
Paper: Metabolic Engineering Camelina sativa with Fish Oil-Like Levels of DHA. James R. Petrie, et al. PLoS One. 2014;9(1):e85061. PMC3897407, Figure 1
Pathway figure: Metabolic Engineering Camelina sativa with Fish Oil-Like Levels of DHA
